Compound: Marasmic acid
KEGG compound C09701

Properties
* Formula: C15H18O4
* Exact mass: 262.1205
* Mol weight: 262.301

Classification
* Lipids > PR  Prenol lipids > PR01 Isoprenoids > PR0103 C15 isoprenoids (sesquiterpenes) > PR010362 Isolactarane, merulane, lactarane and marasmane sesquiterpenoids

Cross-references
* CAS: 2212-99-9
* PubChem: 11891
* ChEBI: 6692
* LIPIDMAPS: LMPR0103620002
* KNApSAcK: C00003164
* 3DMET: B05374
* NIKKAJI: J470.640D
